tyrB
Escherichia coli K-12 MG1655, RegulonDB 14.5

Location: 4267114-4268307, forward strand
Promoter sequences: the transcription start is the capital letter

Genes in order:
1. tyrB (b4054): tyrosine aminotransferase

Transcription units:
- tyrB, from promoter tyrBp (sigma70), start -32 from tyrB, sequence ttgccgttcgctcctgaacatccactcgatcttcgccttcttccggtttattgtgttttaAccacctgcccgtaaacctgg; repressed by TyrR-L-tyrosine; ends at a mapped terminator. Weak evidence, PMID 3308851, 3521591, 30810277, 12207706.
